Kinetic measurements of one enzymatic reaction
Escherichia coli: 2-dehydropantoate 2-reductase (EC 1.1.1.169), panE (P0A9J4). Source: Substrate specificity and kinetic isotope effect analysis of the Eschericia coli ketopantoate reductase (PMID 14503879).
  - forward direction; rate law Michaelis-Menten; pH 7.5, 25 °C; Km(alpha-NADPH) 3.6e-05 ± 3e-06 M, concentration(2-Dehydropantoate) 0.001 M

Reaction: 2-Dehydropantoate + alpha-NADPH <-> (R)-Pantoate + alpha-NADP+ (SABIO-RK)